Organism: Homo sapiens

Regulation collected from pathway and interaction resources:
- COL1A1 (Collagen alpha-1(I) chain) activates [this complex] [CellChatDB, CellPhoneDB, HPMR, ICELLNET, SIGNOR; PMID 11359786, 11856343, 2156854, 7688313, 15147720, 16988024, 21421911, 26857815, 35267698]
- COL1A2 (Collagen alpha-2(I) chain) acts on [this complex] [CellChatDB, CellPhoneDB, Cellinker, ICELLNET; PMID 2156854, 15147720, 16988024, 21421911, 26857815]
- COL21A1 (Collagen alpha-1(XXI) chain) activates [this complex] [CellPhoneDB, ICELLNET, SIGNOR; PMID 15147720, 16988024, 21421911, 26857815, 35267698]
- COL2A1 (Collagen alpha-1(II) chain) activates [this complex] [CellChatDB, CellPhoneDB, HPMR, ICELLNET, SIGNOR; PMID 7688313, 15147720, 16988024, 21421911, 26857815]
- COL4A1 (Collagen alpha-1(IV) chain) activates [this complex] [CellChatDB, CellPhoneDB, ICELLNET, SIGNOR; PMID 15147720, 16988024, 21421911, 26857815, 12123670]
- COL4A2 (Collagen alpha-2(IV) chain) activates [this complex] [CellChatDB, CellPhoneDB, ICELLNET, SIGNOR; PMID 15147720, 16988024, 21421911, 26857815, 12123670]
- COL4A3 (Collagen alpha-3(IV) chain) activates [this complex] [CellChatDB, CellPhoneDB, ICELLNET, SIGNOR; PMID 15147720, 16988024, 21421911, 26857815, 12123670]
- COL4A4 (Collagen alpha-4(IV) chain) activates [this complex] [CellChatDB, CellPhoneDB, ICELLNET, SIGNOR; PMID 15147720, 16988024, 21421911, 26857815, 12123670]
- COL4A6 (Collagen alpha-6(IV) chain) activates [this complex] [CellChatDB, CellPhoneDB, ICELLNET, SIGNOR; PMID 15147720, 16988024, 21421911, 26857815, 12123670]
- COL10A1 (Collagen alpha-1(X) chain) acts on [this complex] [CellPhoneDB, ICELLNET; PMID 15147720, 16988024, 21421911, 26857815]
- COL11A1 (Collagen alpha-1(XI) chain) acts on [this complex] [CellPhoneDB, ICELLNET; PMID 15147720, 16988024, 21421911, 26857815]
- COL11A2 (Collagen alpha-2(XI) chain) acts on [this complex] [CellPhoneDB, ICELLNET; PMID 15147720, 16988024, 21421911, 26857815]
- COL12A1 (Collagen alpha-1(XII) chain) acts on [this complex] [CellPhoneDB, ICELLNET; PMID 15147720, 16988024, 21421911, 26857815]
- COL13A1 (Collagen alpha-1(XIII) chain) acts on [this complex] [CellPhoneDB, ICELLNET; PMID 15147720, 16988024, 21421911, 26857815]
- COL14A1 (Collagen alpha-1(XIV) chain) acts on [this complex] [CellPhoneDB, ICELLNET; PMID 15147720, 16988024, 21421911, 26857815]
- COL15A1 (Collagen alpha-1(XV) chain) acts on [this complex] [CellPhoneDB, ICELLNET; PMID 15147720, 16988024, 21421911, 26857815]
- COL16A1 (Collagen alpha-1(XVI) chain) acts on [this complex] [CellPhoneDB, ICELLNET; PMID 15147720, 16988024, 21421911, 26857815]
- COL17A1 (Collagen alpha-1(XVII) chain) acts on [this complex] [CellPhoneDB, ICELLNET; PMID 15147720, 16988024, 21421911, 26857815]
- COL18A1 (Collagen alpha-1(XVIII) chain) acts on [this complex] [CellPhoneDB, ICELLNET; PMID 15147720, 16988024, 21421911, 26857815]
- COL19A1 (Collagen alpha-1(XIX) chain) acts on [this complex] [CellPhoneDB, ICELLNET; PMID 15147720, 16988024, 21421911, 26857815]
- COL20A1 (Collagen alpha-1(XX) chain) acts on [this complex] [CellPhoneDB, ICELLNET; PMID 15147720, 16988024, 21421911, 26857815]
- COL22A1 (Collagen alpha-1(XXII) chain) acts on [this complex] [CellPhoneDB, ICELLNET; PMID 15147720, 16988024, 21421911, 26857815]
- COL24A1 (Collagen alpha-1(XXIV) chain) acts on [this complex] [CellPhoneDB, ICELLNET; PMID 15147720, 16988024, 21421911, 26857815]
- COL26A1 (Collagen alpha-1(XXVI) chain) acts on [this complex] [CellPhoneDB, ICELLNET; PMID 15147720, 16988024, 21421911, 26857815]
- COL27A1 (Collagen alpha-1(XXVII) chain) acts on [this complex] [CellPhoneDB, ICELLNET; PMID 15147720, 16988024, 21421911, 26857815]
- COL28A1 (Collagen alpha-1(XXVIII) chain) acts on [this complex] [CellPhoneDB, ICELLNET; PMID 15147720, 16988024, 21421911, 26857815]
- COL3A1 (Collagen alpha-1(III) chain) acts on [this complex] [CellPhoneDB, ICELLNET; PMID 15147720, 16988024, 21421911, 26857815]
- COL4A5 (Collagen alpha-5(IV) chain) acts on [this complex] [CellChatDB, CellPhoneDB, ICELLNET; PMID 15147720, 16988024, 21421911, 26857815]
- COL5A1 (Collagen alpha-1(V) chain) acts on [this complex] [CellPhoneDB, ICELLNET; PMID 15147720, 16988024, 21421911, 26857815]
- COL5A2 (Collagen alpha-2(V) chain) acts on [this complex] [CellPhoneDB, ICELLNET; PMID 15147720, 16988024, 21421911, 26857815]
- COL5A3 (Collagen alpha-3(V) chain) acts on [this complex] [CellPhoneDB, ICELLNET; PMID 15147720, 16988024, 21421911, 26857815]
- COL6A1 (Collagen alpha-1(VI) chain) acts on [this complex] [CellChatDB, CellPhoneDB, ICELLNET; PMID 15147720, 16988024, 21421911, 26857815]
- COL6A2 (Collagen alpha-2(VI) chain) acts on [this complex] [CellChatDB, CellPhoneDB, ICELLNET; PMID 15147720, 16988024, 21421911, 26857815]
- COL6A3 (Collagen alpha-3(VI) chain) acts on [this complex] [CellChatDB, CellPhoneDB, ICELLNET; PMID 15147720, 16988024, 21421911, 26857815]
- COL6A5 (Collagen alpha-5(VI) chain) acts on [this complex] [CellChatDB, CellPhoneDB, ICELLNET; PMID 15147720, 16988024, 21421911, 26857815]
- COL6A6 (Collagen alpha-6(VI) chain) acts on [this complex] [CellChatDB, CellPhoneDB, ICELLNET; PMID 15147720, 16988024, 21421911, 26857815]
- COL7A1 (Collagen alpha-1(VII) chain) acts on [this complex] [CellPhoneDB, ICELLNET; PMID 15147720, 16988024, 21421911, 26857815]
- COL8A1 (Collagen alpha-1(VIII) chain) acts on [this complex] [CellPhoneDB, ICELLNET; PMID 15147720, 16988024, 21421911, 26857815]
- COL8A2 (Collagen alpha-2(VIII) chain) acts on [this complex] [CellPhoneDB, ICELLNET; PMID 15147720, 16988024, 21421911, 26857815]
- COL9A1 (Collagen alpha-1(IX) chain) acts on [this complex] [CellChatDB, CellPhoneDB, ICELLNET; PMID 15147720, 16988024, 21421911, 26857815]
- COL9A2 (Collagen alpha-2(IX) chain) acts on [this complex] [CellChatDB, CellPhoneDB, ICELLNET; PMID 15147720, 16988024, 21421911, 26857815]
- COL9A3 (Collagen alpha-3(IX) chain) acts on [this complex] [CellChatDB, CellPhoneDB, ICELLNET; PMID 15147720, 16988024, 21421911, 26857815]
- CSPG4 (Chondroitin sulfate proteoglycan 4) acts on [this complex] [Cellinker, ICELLNET; PMID 30213051, 11278606]
- CDH1 (Cadherin-1) acts on [this complex] [CellChatDB, CellPhoneDB, ICELLNET; PMID 12392763]
- CHAD (Chondroadherin) acts on [this complex] [CellChatDB, HPMR; PMID 9281592]
- DOK1 (Docking protein 1) inhibits [this complex] [SIGNOR; PMID 19118207]
- HSPG2 (Basement membrane-specific heparan sulfate proteoglycan core protein) acts on [this complex] [ICELLNET; PMID 15240572]
- ITGB1BP1 (Integrin beta-1-binding protein 1) inhibits [this complex] [SIGNOR; PMID 19118207]
- LAMA1 (Laminin subunit alpha-1) acts on [this complex] [CellChatDB, Cellinker; PMID 9688542]
- LAMA1+LAMB1+LAMC1 complex activates [this complex] [SIGNOR; PMID 9361014]
- TLN1 (Talin-1) activates [this complex] [SIGNOR; PMID 19118207]
- Signalling regulators without a cited paper, each acts on [this complex]: LAMA2, LAMA3, LAMA4, LAMA5, LAMB1, LAMB2, LAMB3, LAMC2, LAMC3 [CellChatDB]; LAMC1 [CellChatDB, CellPhoneDB]

Intercellular roles and location: adhesion, cell adhesion, cell surface, cell surface ligand, extracellular, intracellular, matrix adhesion, plasma membrane, plasma membrane transmembrane, receptor, transmembrane

Target: ITGA2+ITGB1
Identifier: complex of P05556_P17301